MNXR171931: reaction in the MetaNetX namespace

Reaction: H(+) (MNXM1) + O2 (MNXM735438) + NADPH (MNXM738702) + ilicicolin A (MNXM748307) = NADP(+) (MNXM5) + ilicicolin A epoxide (MNXM748308) + H2O (WATER)
Mass and charge balanced.
Compounds:
- H(+) (MNXM1; mnx:PROTON), H, charge 1, SMILES [H+]
- O2 (MNXM735438; chebi:15379), O2, charge 0, SMILES O=O
- NADPH (MNXM738702; chebi:57783), C21H26N7O17P3, charge -4, SMILES NC(=O)C1=CN([C@@H]2O[C@H](COP(=O)([O-])OP(=O)([O-])OC[C@H]3O[C@@H](N4C=NC5=C4N=CN=C5N)[C@H](OP(=O)([O-])[O-])[C@@H]3O)[C@@H](O)[C@H]2O)C=CC1
- ilicicolin A (MNXM748307; chebi:146154), C23H30ClO3, charge -1, SMILES CC(C)=CCC/C(C)=C/CC/C(C)=C/CC1=C([O-])C(Cl)=C(C)C(C=O)=C1O
- NADP(+) (MNXM5; chebi:58349), C21H25N7O17P3, charge -3, SMILES NC(=O)C1=CC=C[N+]([C@@H]2O[C@H](COP(=O)([O-])OP(=O)([O-])OC[C@H]3O[C@@H](N4C=NC5=C4N=CN=C5N)[C@H](OP(=O)([O-])[O-])[C@@H]3O)[C@@H](O)[C@H]2O)=C1
- ilicicolin A epoxide (MNXM748308; chebi:146155), C23H30ClO4, charge -1, SMILES CC1=C(Cl)C([O-])=C(C/C=C(\C)CC/C=C(\C)CC[C@@H]2OC2(C)C)C(O)=C1C=O
- H2O (WATER; mnx:WATER), H2O, charge 0, SMILES [H]O[H]

The same reaction in each source database:
- Rhea 63092: ilicicolin A + NADPH + O2 + H(+) = ilicicolin A epoxide + NADP(+) + H2O
